Organism: Escherichia coli K-12 MG1655
EC: 3.1.-.-

Protein: Uncharacterized protein YhcG (yhcG, b3220, UniProt P45423)